One subsystem of OptFlux repository model iCce806, a genome-scale metabolic model of an organism that the file does not name: 18 reactions and 37 genes.

- Ethanol + Nicotinamide adenine dinucleotide <=> Acetaldehyde + H+ + Nicotinamide adenine dinucleotide reduced in the cytosol. alcohol dehydrogenase ethanol NAD (EC 1.1.1.1), encoded by (cce_0002) or (cce_4888) or (cce_1588).
- Acetaldehyde + H2O + Nicotinamide adenine dinucleotide => Acetate + 2 H+ + Nicotinamide adenine dinucleotide reduced in the cytosol. aldehyde dehydrogenase acetaldehyde NAD (EC 1.2.1.3), encoded by cce_3229.
- ATP + D Glucose => ADP + D Glucose 6 phosphate + H+ in the cytosol. hexokinase D glucose ATP (EC 2.7.1.2), encoded by cce_0595.
- D Glucose 6 phosphate <=> D Fructose 6 phosphate in the cytosol. glucose 6 phosphate isomerase (EC 5.3.1.9), encoded by (cce_5178) or (cce_0666).
- D Fructose 6 phosphate + Phosphate => Acetyl phosphate + D Erythrose 4 phosphate + H2O in the cytosol. fructose 6 phosphate phosphoketolase (EC 4.1.2.22), encoded by (cce_5184) or (cce_2225) or (cce_3607).
- ATP + D Fructose 6 phosphate => ADP + D Fructose 1 6 bisphosphate + H+ in the cytosol. phosphofructokinase (EC 2.7.1.11), encoded by (cce_3253) or (cce_0669).
- D Fructose 1 6 bisphosphate <=> Dihydroxyacetone phosphate + Glyceraldehyde 3 phosphate in the cytosol. fructose bisphosphate aldolase (EC 4.1.2.13), encoded by (cce_1357) or (cce_4254).
- Dihydroxyacetone phosphate <=> Glyceraldehyde 3 phosphate in the cytosol. triose phosphate isomerase (EC 5.3.1.1), encoded by cce_4304.
- Glyceraldehyde 3 phosphate + Nicotinamide adenine dinucleotide + Phosphate <=> 3 Phospho D glyceroyl phosphate + H+ + Nicotinamide adenine dinucleotide reduced in the cytosol. glyceraldehyde 3 phosphate dehydrogenase NAD (EC 1.2.1.12), encoded by (cce_2132) or (cce_3612).
- 3 Phospho D glyceroyl phosphate + H+ + Nicotinamide adenine dinucleotide phosphate reduced => Glyceraldehyde 3 phosphate + Nicotinamide adenine dinucleotide phosphate + Phosphate in the cytosol. glyceraldehyde 3 phosphate dehydrogenase NADP phosphorylating (EC 1.2.1.13), encoded by (fig_43989_3_peg_2190) or (fig_43989_3_peg_2191).
- 3 Phospho D glyceroyl phosphate + ADP <=> 3 Phospho D glycerate + ATP in the cytosol. phosphoglycerate_kinase (EC 2.7.2.3), encoded by cce_4219.
- 3 Phospho D glycerate <=> D Glycerate 2 phosphate in the cytosol. phosphoglycerate_mutase (EC 5.4.2.1), encoded by (cce_1542) or (cce_1789) or (cce_5176) or (cce_2454).
- D Glycerate 2 phosphate <=> H2O + Phosphoenolpyruvate in the cytosol. enolase (EC 4.2.1.11), encoded by (cce_2156) or (cce_5179).
- ADP + H+ + Phosphoenolpyruvate => ATP + Pyruvate in the cytosol. pyruvate_kinase (EC 2.7.1.40), encoded by (cce_5177) or (cce_3420) or (cce_1604) or (cce_0701).
- Coenzyme A + 2 ferredoxin oxidixed form 2Fe 2S type + Pyruvate => Acetyl CoA + CO2 + 2 ferredoxin reduced form 2Fe 2S type + H+ in the cytosol. pyruvate_synthase (EC 1.2.7.1), encoded by cce_0953.
- ATP + H2O + Pyruvate => AMP + 2 H+ + Phosphoenolpyruvate + Phosphate in the cytosol. phosphoenolpyruvate_synthase (EC 2.7.9.2), encoded by (cce_4692) or (cce_2775) or (cce_1632).
- D Fructose 1 6 bisphosphate + H2O => D Fructose 6 phosphate + Phosphate in the cytosol. fructose_bisphosphatase (EC 3.1.3.11), encoded by (cce_4758) or (cce_3974).
- D Glucose 1 phosphate <=> D Glucose 6 phosphate in the cytosol. phosphoglucomutase (EC 5.4.2.2), encoded by cce_0606.

Subsystem: Glycolysis/Gluconeogenesis